Data on one enzyme class from the literature (BRENDA) (part 2 of 2)

Endo, S.; Matsunaga, T.; Kumada, S.; Fujimoto, A.; Ohno, S.; El-Kabbani, O.; Hu, D.; Toyooka, N.; Mano, J.; Tajima, K.; Hara, A. Characterization of rabbit aldose reductase-like protein with 3beta-hydroxysteroid dehydrogenase activity (2012), Arch. Biochem. Biophys., 527, 23-30.
Organisms: Oryctolagus cuniculus
kcat: 0.02 s-1 for 5beta-dihydrotestosterone (pH 7.4, 25°C, mutant F303Q/M304S); 0.023 s-1 for 5beta-pregnane-21-ol-3,20-dione (pH 7.4, 25°C, mutant F303Q/M304S); 0.042 s-1 for 5beta-pregnane-21-ol-3,20-dione (pH 7.4, 25°C, mutant M304S); 0.047 s-1 for 5beta-dihydrotestosterone (pH 7.4, 25°C, mutant M304S); 0.062 s-1 for 5beta-pregnane-21-ol-3,20-dione (pH 7.4, 25°C, mutant F303Q); 0.063 s-1 for 5beta-pregnane-21-ol-3,20-dione (pH 7.4, 25°C, mutant L116F); 0.08 s-1 for 5beta-dihydrotestosterone (pH 7.4, 25°C, mutant F303Q); 0.092 s-1 for 5beta-pregnane-21-ol-3,20-dione (pH 7.4, 25°C, wild-type enzyme); 0.107 s-1 for 5beta-dihydrotestosterone (pH 7.4, 25°C, mutant L116F); 0.113 s-1 for 5beta-dihydrotestosterone (pH 7.4, 25°C, wild-type enzyme); 0.3 s-1 for methylglyoxal (pH 7.4, 25°C, wild-type enzyme); 0.32 s-1 for methylglyoxal (pH 7.4, 25°C, mutant L116F); 0.37 s-1 for methylglyoxal (pH 7.4, 25°C, mutant M304S); 0.4 s-1 for methylglyoxal (pH 7.4, 25°C, mutant F303Q/M304S); 0.58 s-1 for methylglyoxal (pH 7.4, 25°C, mutant F303Q); 0.6 s-1 for Pyridine-3-aldehyde (pH 7.4, 25°C, mutant L116F); 0.72 s-1 for Pyridine-3-aldehyde (pH 7.4, 25°C, wild-type enzyme); 0.73 s-1 for NADPH (pH 7.4, 25°C, wild-type enzyme); 0.78 s-1 for Pyridine-3-aldehyde (pH 7.4, 25°C, mutant M304S); 0.87 s-1 for Pyridine-3-aldehyde (pH 7.4, 25°C, mutant F303Q); 1.2 s-1 for Pyridine-3-aldehyde (pH 7.4, 25°C, mutant F303Q/M304S)
Function: evolution (the rabbit aldose reductase-like protein that shars an 86% sequence identity to human aldo-keto reductase (AKR) 1B10 and is assigned as AKR1B19 in the AKR superfamily. It is bifunctional and also acts as a 3-ketoreductase reducing 3-keto-5alpha/beta-dihydro-C19/C21/C24-steroids into the corresponding 3betahydroxysteroids); malfunction (single and double mutations, F303Q, M304S and F303Q/M304S, significantly impair the 3-ketoreductase activity, suggesting that the two residues play critical roles in recognition of the steroidal substrate); physiological function (the rabbit aldose reductase-like protein, assigned as AKR1B19, is bifunctional, it shows aldose reductase activity for various aldehydes and alpha-dicarbonyl compounds acting as a defense system against cytotoxic carbonyl compounds in rabbit tissues, and it also acts as a 3-ketoreductase reducing 3-keto-5alpha/beta-dihydro-C19/C21/C24-steroids into the corresponding 3beta-hydroxysteroids)
Localisation: cytosol
Source tissue: adrenal gland; colon; lung; the enzyme expression occurs in all rabbit tissues, although its expression levels in the renal cortex, adrenal gland, small intestine and colon are high; renal cortex; small intestine
Variants: F303Q (site-directed mutagenesis, the enzyme shows reduced 3-ketoreductase activity compared to the wild-type enzyme); F303Q/M304S (site-directed mutagenesis, the enzyme shows reduced 3-ketoreductase activity compared to the wild-type enzyme. The double mutation impairs the affinity and catalytic efficiency, although it did not affect the stereospecific reduction of the two 3-ketosteroids into the corresponding 3beta-hydroxysteroids); L116F (site-directed mutagenesis); M304S (site-directed mutagenesis, the enzyme shows reduced 3-ketoreductase activity compared to the wild-type enzyme. The M304S mutation causes a 4fold increase in the Km value for pyridine-3-aldehyde)
Molecular weight: 35000 Da (native enzyme, gel filtration)
pH optimum: 6.2-6.4
Temperature optimum: 25 °C (assay at)
Cloning: DNA and amino acid sequence determination and analysis, expression of His-tagged wild-type and mutant enzymes in Escherichia coli strain BL21 (DE3) pLysS
Purification: native enzyme from lungs by ammonium sufate fractionation, gel filtration, and anion exchange chromatography, recombinant His-tagged wild-type and mutant enzymes from Escherichia coli strain BL21 (DE3) pLysS by nickel affinity chromatography and ultrafiltration

Thomas, J.L.; Mack, V.L.; Sun, J.; Terrell, J.R.; Bucholtz, K.M. The functions of key residues in the inhibitor, substrate and cofactor sites of human 3beta-hydroxysteroid dehydrogenase type 1 are validated by mutagenesis (2010), J. Steroid Biochem. Mol. Biol., 120, 192-199.
Organisms: Homo sapiens
Substrates and products: 16alpha-hydroxy-dehydroepiandrosterone + NADH + H+ -> ?; 16beta-hydroxy-dehydroepiandrosterone + NADH + H+ -> ?; 17alpha-hydroxypregnenolone + NADH + H+ -> 17alpha-hydroxyprogesterone + NAD+; 5-androstene-3,17-dione + NAD+ -> dehydroepiandrosterone + NADH + H+; dehydroepiandrosterone + NADH + H+ -> 5-androstene-3,17-dione + NAD+; both isoforms of the enzyme catalyze the conversion of 3beta-hydroxy-5-ene-steroids (dehydroepiandrosterone, 17alpha-hydroxypregnenolone, pregnenolone) to 3-oxo-4-ene-steroids (androstenedione, 17alpha-hydroxyprogestrone, progesterone) on a single, dimeric protein containing both enzyme activities; pregnenolone + NADH + H+ -> progesterone + NAD+
Cofactors: NAD+; NADH
Inhibitors (-): trilostane (competitive for 3beta-HSD1, noncompetitive for 3beta-HSD2)
Ki: 0.0001 mM for trilostane (3beta-HSD1 wild-type, pH 7.4, 27°C); 0.00019 mM for trilostane (3beta-HSD2 mutant P195R, pH 7.4, 27°C); 0.0016 mM for trilostane (3beta-HSD2 wild-type, pH 7.4, 27°C); 0.00256 mM for trilostane (3beta-HSD1 mutant R195P, pH 7.4, 27°C)
Function: evolution (human 3beta-hydroxysteroid dehydrogenase is a member of the short-chain dehydrogenase/reductase (SDR) family of enzymes, all of which contain the Rossmann-fold domain with a beta-alpha-beta-alpha-beta-alpha-beta-alpha-beta folding pattern that binds cofactor and substrate); metabolism (the enzyme catalyzes the first step in the conversion of dehydroepiandrosterone to estradiol); physiological function (the enzyme promotes tumor growth in placenta, mammary glands, and breasts. In human adrenals, 3beta-HSD2 is required for the production of cortisol and aldosterone)
Source tissue: breast cancer cell (selective expression of 3beta-HSD1); mammary gland (selective expression of 3beta-HSD1); isozymes 3beta-HSD1 and 3beta-HSD2 are encoded by two distinct genes which are expressed in a tissue-specific pattern; placenta (selective expression of 3beta-HSD1)
Variants: D61N (site-directed mutagenesis, mutation in isozyme 3beta-HSD1); D61V (site-directed mutagenesis, mutation in isozyme 3beta-HSD1); E192A (site-directed mutagenesis, mutation in isozyme 3beta-HSD1); P195R (site-directed mutagenesis, mutation in isozyme 3beta-HSD2); R195P (site-directed mutagenesis, mutation in isozyme 3beta-HSD1); T8A (site-directed mutagenesis, mutation in isozyme 3beta-HSD1)
pH optimum: 7.4 (assay at)
Temperature optimum: 27 °C (assay at)
Cloning: expression of wild-type and mutant enzymes in Spodoptera frugiperda Sf9 cells using the baculovirus transfection system
Purification: recombinant wild-type and mutant enzymes from Sf9 insect cells by ultracentrifugation
Application: medicine (the selective inhibition of human 3beta-HSD1 in breast tumors represents a potential treatment for hormone-sensitive breast cancer)

Debieu, D.; Bach, J.; Montesinos, E.; Fillinger, S.; Leroux, P. Role of sterol 3-ketoreductase sensitivity in susceptibility to the fungicide fenhexamid in Botrytis cinerea and other phytopathogenic fungi (2013), Pest Manag. Sci., 69, 642-651.
Organisms: Botrytis cinerea
Substrates and products: 4alpha-methylfecosterone + NADPH + H+ -> 4alpha-methylfecosterol + NADP+ (product: 4alpha-methylfecosterol is further converted to ergosterol); fecosterone + NADPH + H+ -> fecosterol + NADP+; substrate for 3-ketoreductase in the first sterol C-4 demethylation cycle is 4alpha-methylfecosterone, whereas that for the second C-4 demethylation cycle is fecosterone
Cofactors: NADPH
Metals and ions: Mg2+ (required)
Inhibitors (-): acetonitrile; dimethyl sulfoxide; ethanol; fenhexamid (Erg27 mutations causing amino acid substitutions in or near the transmembrane domain strongly decrease the affinity of fenhexamid for 3-ketoreductase. Sterol 3-ketoreductase sensitivity to fenhexamid in the various fungal strains, overview); propan-2-ol
Function: malfunction (two Botrytis cinerea fenhexamid-resistant phenotypes both result from mutations in the erg27 gene encoding 3-ketoreductase. Erg27 mutations causing amino acid substitutions in or near the transmembrane domain strongly decrease the affinity of fenhexamid for 3-ketoreductase); metabolism (the 3-ketoreductase is involved at C-4 demethylation steps during ergosterol biosynthesis. Steryl compound contents of Botrytis strains with different fenhexamid susceptibilities, overview)
Localisation: microsome
Source tissue: mycelium
Variants: erg27 mutation and erg27 polymorphism in different strains and fenhexamid phenotypes, overview
pH optimum: 7 (assay at)
Temperature optimum: 30 °C (assay at)

Layer, J.; Barnes, B.; Yamasaki, Y.; Barbuch, R.; Li, L.; Taramino, S.; Balliano, G.; Bard, M. Characterization of a mutation that results in independence of oxidosqualene cyclase (Erg7) activity from the downstream 3-ketoreductase (Erg27) in the yeast ergosterol biosynthetic pathway (2013), Biochim. Biophys. Acta, 1831, 361-369.
Organisms: Mus musculus
Function: physiological function (expression of mouse mouse 3-keto-steroid reductase Erg27 in a Saccharomyces cerevisiae Erg27 mutant confers the ability to grow using lanosterol as a substrate. The mouse orthologue complements the erg27 lesion but is unable to restore Erg7, i.e. lanosterol synthase, activity. The recombinant strain accumulates squalene epoxides, 3-ketosterones, and ergosterol)

Ferrante, T.; Barge, A.; Taramino, S.; Oliaro-Bosso, S.; Balliano, G. 4-Methylzymosterone and other intermediates of sterol biosynthesis from yeast mutants engineered in the ERG27 gene encoding 3-ketosteroid reductase (2016), Lipids, 51, 1103-1113.
Organisms: Saccharomyces cerevisiae
Variants: K206A (strain can be used to obtain radioactive and non-radioactive intermediates of sterol biosynthesis hardly or not available commercially); labelled C-4 methylsterones can be obtained from Erg27-deletant strains by incubating a cell-free homogenate with radioactive lanosterol; R40A (strain can be used as a source of 4-methylzymosterone)
Application: synthesis (used of mutated 3-ketosteroid reductase (Erg27) to obtain radioactive and non-radioactive intermediates of sterol biosynthesis hardly or not available commercially. The strategies are either incubation of cell homogenates of an Erg27-deletant strain with radioactive lanosterol, or incubation of growing cells of a strain expressing point-mutated 3-ketosteroid reductase with radioactive acetate. Chemical reduction of both radioactive and non-radioactive 3-keto sterones gives the physiological 3-beta-OH sterols, as well as the non-physiological 3-alpha-OH isomers)

Chen, G.; Bai, Y.; Ren, L.; Zhu, D.; Li, Y.; Fang, M.; Al-Kateb, H.; Doran, O. Metabolism of androstenone, 17beta-estradiol and dihydrotestosterone in primary cultured pig hepatocytes and the role of 3beta-hydroxysteroid dehydrogenase in this process (2015), PLoS ONE, 10, e113194.
Organisms: Sus scrofa
Substrates and products: androstenone + NAD(P)H + H+ -> 5alpha-androst-16-en-3beta-ol + NAD(P)+
Inhibitors (-): trilostane
Function: physiological function (3betaHSD is essential for metabolism of androstenone to 5alpha-androst-16-en-3beta-ol, which then forms androstenone glucuronide conjugate. 3betaHSD is not involved in 17beta-estradiol metabolism)
Source tissue: hepatocyte (primary cultured hepatocyte)

Mythen, S.; Devendran, S.; Méndez-García, C.; Cann, I.; Ridlon, J. Targeted synthesis and characterization of a gene cluster encoding NAD(P)H-dependent 3alpha-, 3beta-, and 12alpha-hydroxysteroid dehydrogenases from Eggerthella CAG 298, a gut metagenomic sequence (2018), Appl. Environ. Microbiol., 84, e02475-17 .
Organisms: Eggerthella sp. CAG:298
Substrates and products: 3-oxocholic acid + NAD(P)H + H+ <=> cholic acid + NAD(P)+ (10.3% of the activity compared to the substrate isodeoxycholic acid); 3-oxodeoxycholic acid + NAD(P)H + H+ <=> isodeoxycholic acid + NAD(P)+ (55.2% of the activity compared to the substrate isodeoxycholic acid); chenodeoxycholic acid + NAD(P)+ <=> 3-oxo-chenodeoxycholic acid + NAD(P)H + H+ (11.7% of the activity compared to the substrate isodeoxycholic acid); cholic acid + NAD(P)+ <=> 3-oxo-cholic acid + NAD(P)H + H+ (12.7% of the activity compared to the substrate isodeoxycholic acid); deoxycholic acid + NAD(P)+ <=> 3-oxo-deoxycholic acid + NAD(P)H + H+ (22.4% of the activity compared to the substrate isodeoxycholic acid); glycochenodeoxycholic acid + NAD(P)+ <=> ? + NAD(P)H + H+ (13.2% of the activity compared to the substrate isodeoxycholic acid); glycocholic acid + NAD(P)+ <=> ? + NAD(P)H + H+ (12.4% of the activity compared to the substrate isodeoxycholic acid); glycodeoxycholic acid + NAD(P)+ <=> ? + NAD(P)H + H+ (20.6% of the activity compared to the substrate isodeoxycholic acid); isodeoxycholic acid + NADP+ <=> 3-oxodeoxycholic acid + NADPH + H+; taurochenodeoxycholic acid + NAD(P)+ <=> ? + NAD(P)H + H+ (11.5% of the activity compared to the substrate isodeoxycholic acid); taurocholic acid + NAD(P)+ <=> ? + NAD(P)H + H+ (11.5% of the activity compared to the substrate isodeoxycholic acid); taurodeoxychloic acid + NAD(P)+ <=> ? + NAD(P)H + H+ (21.8% of the activity compared to the substrate isodeoxycholic acid)
Cofactors: NADP+; NADPH
KM: 0.283 mM for isodeoxycholic acid (coenzyme: NADP+, pH 9.5, temperature not specified in the publication); 0.47 mM for 3-oxodeoxycholic acid (coenzyme: NADPH, pH 6.5, temperature not specified in the publication)
kcat: 0.007 s-1 for 3-oxodeoxycholic acid (coenzyme: NADPH, pH 6.5, temperature not specified in the publication); 0.022 s-1 for isodeoxycholic acid (coenzyme: NADP+, pH 9.5, temperature not specified in the publication)
kcat/KM: 0.015 mM-1 s-1 for 3-oxodeoxycholic acid (coenzyme: NADPH, pH 6.5, temperature not specified in the publication); 0.078 mM-1 s-1 for isodeoxycholic acid (coenzyme: NADP+, pH 9.5, temperature not specified in the publication)
Function: physiological function (enzyme in an iso-bile acid pathway)
Subunits: x * 31590, calculation from sequence
Molecular weight: 31590 Da (calculation from sequence)
pH optimum: 6.5 (reductive reaction); 9-10 (oxidative reaction)
Cloning: heterologous expression in Escherichia coli

Ferrante, T.; Adinolfi, S.; DArrigo, G.; Poirier, D.; Daga, M.; Lolli, M.L.; Balliano, G.; Spyrakis, F.; Oliaro-Bosso, S. Multiple catalytic activities of human 17beta-hydroxysteroid dehydrogenase type 7 respond differently to inhibitors (2020), Biochimie, 170, 106-117 .
Organisms: Homo sapiens
Natural substrates and products: (4-methyl)zymosterone + NADPH + H+ -> (4-methyl)zymosterol + NADP+ (cholesterol pathway); dihydrotestosterone + NADPH + H+ -> 5alpha-androstane-3beta,17beta-diol + NADP+ (steroid hormone pathway); progesterone + NADPH + H+ -> 4-pregnen-3beta-ol-20-one + NADP+ (steroid hormone pathway)
Substrates and products: (4-methyl)zymosterone + NADPH + H+ -> (4-methyl)zymosterol + NADP+; dihydrotestosterone + NADPH + H+ -> 5alpha-androstane-3beta,17beta-diol + NADP+; progesterone + NADPH + H+ -> 4-pregnen-3beta-ol-20-one + NADP+
Function: physiological function (the enzyme is involved in the metabolism of steroid hormones and in the biosynthesis of cholesterol)
Cloning: overexpression in Escherichia coli BL21 (DE3) Codon Plus RP cells

Rozycka, M.; Kurowska, P.; Grzesiak, M.; Kotula-Balak, M.; Tworzydlo, W.; Rame, C.; Gregoraszczuk, E.; Dupont, J.; Rak, A. Apelin and apelin receptor at different stages of corpus luteum development and effect of apelin on progesterone secretion and 3beta-hydroxysteroid dehydrogenase (3beta-HSD) in pigs (2018), Anim. Reprod. Sci., 192, 251-260 .
Organisms: Sus scrofa
Inhibitors (-): apelin (stimulatory effects of apelin (a regulator of ovarian physiology) on 3beta-hydroxysteroid dehydrogenase activity)
Function: metabolism (the enzyme has an essential role in the biosynthesis of hormonally active steroids)
Source tissue: corpus luteum (cell culture)

Wang, X.Q.; Aka, J.A.; Li, T.; Xu, D.; Doillon, C.J.; Lin, S.X. Inhibition of 17beta-hydroxysteroid dehydrogenase type 7 modulates breast cancer protein profile and enhances apoptosis by down-regulating GRP78 (2017), J. Steroid Biochem. Mol. Biol., 172, 188-197 .
Organisms: Homo sapiens
Function: metabolism (the anti-apoptotic protein GRP78 is a key regulatory protein related to 17beta-HSD7 inhibition and effect); metabolism (the enzyme (17beta-HSD7) promotes breast cancer cell growth via dual-catalytic activity by modulating estradiol and DHT)
Expression: up-regulated (expression is elevated in ER+ postmenopausal breast cancer and progressive breast cancer by TNM stage (local lymph node invasion and distant metastases))
Source tissue: breast cancer cell (17beta-HSD7 is amplified in primary and progressive breast cancer); MCF-7 cell

Pham, J.H.; Will, C.M.; Mack, V.L.; Halbert, M.; Conner, E.A.; Bucholtz, K.M.; Thomas, J.L. Structure-function relationships for the selective inhibition of human 3beta-hydroxysteroid dehydrogenase type 1 by a novel androgen analog (2017), J. Steroid Biochem. Mol. Biol., 174, 257-264 .
Organisms: Homo sapiens
Substrates and products: dehydroepiandrosterone + NAD+ -> androstenedione + NADH + H+
Inhibitors (-): 16-cyano-17-keto-trilostane (selective inhibitor); 2,16-dicyano-4,5-epoxy-androstane-3,17-dione (competitively inhibits 3beta-HSD1); trilostane
Ki: 0.0001 mM for trilostane (pH 7.4, 27°C, wild-type enzyme); 0.00067 mM for trilostane (pH 7.4, 27°C, chimeric S194G-1 mutant); 0.00256 mM for trilostane (pH 7.4, 27°C, chimeric 195P-1 mutant); 0.0047 mM for 2,16-dicyano-4,5-epoxy-androstane-3,17-dione (pH 7.4, 27°C, wild-type enzyme); 0.0295 mM for 2,16-dicyano-4,5-epoxy-androstane-3,17-dione (pH 7.4, 27°C, chimeric S194G-1 mutant); 0.0415 mM for 2,16-dicyano-4,5-epoxy-androstane-3,17-dione (pH 7.4, 27°C, chimeric 195P-1 mutant)
KM: 0.0037 mM for dehydroepiandrosterone (pH 7.4, 27°C, wild-type enzyme); 0.0107 mM for dehydroepiandrosterone (pH 7.4, 27°C, chimeric 195P-1 mutant); 0.0124 mM for dehydroepiandrosterone (pH 7.4, 27°C, chimeric S194G-1 mutant); 0.0205 mM for NAD+ (pH 7.4, 27°C, chimeric 195P-1 mutant); 0.0244 mM for NAD+ (pH 7.4, 27°C, chimeric S194G-1 mutant); 0.0341 mM for NAD+ (pH 7.4, 27°C, wild-type enzyme)
kcat: 0.04 s-1 for NAD+ (pH 7.4, 27°C, chimeric S194G-1 mutant); 0.055 s-1 for dehydroepiandrosterone (pH 7.4, 27°C, wild-type enzyme); 0.058 s-1 for NAD+ (pH 7.4, 27°C, wild-type enzyme); 0.1 s-1 for NAD+ (pH 7.4, 27°C, chimeric 195P-1 mutant); 0.1283 s-1 for dehydroepiandrosterone (pH 7.4, 27°C, chimeric 195P-1 mutant); 0.13 s-1 for dehydroepiandrosterone (pH 7.4, 27°C, chimeric S194G-1 mutant)
kcat/KM: 1.64 mM-1 s-1 for NAD+ (pH 7.4, 27°C, chimeric S194G-1 mutant); 1.7 mM-1 s-1 for NAD+ (pH 7.4, 27°C, wild-type enzyme); 4.88 mM-1 s-1 for NAD+ (pH 7.4, 27°C, chimeric 195P-1 mutant); 10.48 mM-1 s-1 for dehydroepiandrosterone (pH 7.4, 27°C, chimeric S194G-1 mutant); 11.99 mM-1 s-1 for dehydroepiandrosterone (pH 7.4, 27°C, chimeric 195P-1 mutant); 14.86 mM-1 s-1 for dehydroepiandrosterone (pH 7.4, 27°C, wild-type enzyme)
Function: drug target (selective inhibition of 3beta-HSD1 may prevent spontaneous premature birth. Inhibition of 3beta-HSD1 decreases placental estradiol production that promotes labor. The 3beta-HSD1 inhibitor may be administered with 17alpha-hydroxyprogesterone caproate)
Source tissue: breast cancer cell (3beta-HSD1 is selectively expressed in human placenta, mammary glands and breast tumors in women); mammary gland (3beta-HSD1 is selectively expressed in human placenta, mammary glands and breast tumors in women); placenta (3beta-HSD1 is selectively expressed in human placenta, mammary glands and breast tumors in women)
Variants: R195P (2,16-dicyano-4,5-epoxy-androstane-3,17-dione competitively inhibits S194G-1); S194G (trilostane inhibits chimeric S194G-1 mutant (Ki: 0.00067 mM) with a noncompetitive mode compared to its 6.7fold higher affinity, competitive inhibition of 3beta-HSD1. 2,16-Dicyano-4,5-epoxy-androstane-3,17-dione inhibits S194G-1 with a 6.3fold higher Ki (0.0295 mM) than measured for 3beta-HSD1 (Ki: 0.0047 mM) but with the same competitive mode for both enzyme species)
Cloning: the cDNA that encodes the mutant 3beta-HSD1 enzymes S194G-1 and R195P-1 are generated via double-stranded, PCR-based mutagenesis and inserted into baculovirus. The recombinant baculovirus system successfully expresses the mutant S194G-1 and R195P-1 enzyme proteins in Sf9 cells with the wild-type 3beta-HSD1 as the control

Chang, Y.C.; Lin, C.H.; Lin, J.C.; Cheng, S.P.; Chen, S.N.; Liu, C.L. Inhibition of 3beta-hydroxysteroid dehydrogenase type 1 suppresses interleukin-6 in breast cancer (2019), J. Surg. Res., 241, 8-14 .
Organisms: Homo sapiens
Function: drug target (inhibition of 3beta-hydroxysteroid dehydrogenase type 1 suppresses interleukin-6 in breast cancer. The therapeutic potential of targeting HSD3B1 is in part mediated by IL-6 suppression); malfunction (interleukin-6 treatment partially reduces the cytotoxicity augmented by the HSD3B1 knockdown); metabolism (expression of 3beta-hydroxysteroid dehydrogenase type 1 (HSD3B1) in breast cancer is associated with shorter recurrence-free survival, and genetic or pharmacologic inhibition of HSD3B1 reduced colony formation and xenograft growth)
Source tissue: breast cancer cell (expression of 3beta-hydroxysteroid dehydrogenase type 1 (HSD3B1) in breast cancer is associated with shorter recurrence-free survival, and genetic or pharmacologic inhibition of HSD3B1 reduced colony formation and xenograft growth); MDA-MB-231 cell

Enzyme: EC 1.1.1.270: 3beta-hydroxysteroid 3-dehydrogenase.
Endo 2012, Names used: reductive 3beta-HSD
Thomas 2010, Names used: 3beta-HSD1; 3beta-HSD2; 3beta-hydroxysteroid dehydrogenase type 1; 3beta-hydroxysteroid dehydrogenase/Delta 5->4-isomerase type 1; 3beta-hydroxysteroid dehydrogenase/Delta 5->4-isomerase type 2; SDR11E1; SDR11E2
Debieu 2013, Protein: gene erg27
Debieu 2013, Names used: sterol 3-ketoreductase
Layer 2013, Protein: Hsd17b7 (O88736)
Layer 2013, Names used: Erg27; Hsd17
Ferrante 2016, Protein: ERG27 (Q12452)
Ferrante 2016, Names used: Erg27
Mythen 2018, Protein: R7AF73
Mythen 2018, Names used: 3beta-HSDH; CDD59473
Ferrante 2020, Protein: HSD17B7 (P56937)
Ferrante 2020, Names used: HSD17B7
Rozycka 2018, Names used: 3beta-HSD; 3beta-hydroxysteroid dehydrogenase
Wang 2017, Protein: HSD17B7 (P56937)
Wang 2017, Names used: 17beta-HSD7; 17beta-hydroxysteroid dehydrogenase type 7
Pham 2017, Protein: HSD3B1 (P14060)
Pham 2017, Names used: 3beta-HSD1; 3beta-hydroxysteroid dehydrogenase type 1
Chang 2019, Protein: HSD3B1 (P14060)
Chang 2019, Names used: 3beta-hydroxysteroid dehydrogenase type 1; HSD3B1